EC 2.3.1.296: omega-hydroxyceramide transacylase

Class: Transferases (EC 2.-.-.-) > Acyltransferases (EC 2.3.-.-) > Transferring groups other than amino-acyl groups (EC 2.3.1.-)
Reaction catalysed:
- an N-(omega-hydroxy-ultra-long chain fatty acyl)-sphingoid base + a (9Z,12Z)-octadecadienoyl-containing triacyl-sn-glycerol = an N-[omega-(9Z,12Z-octadecadienoyloxy)-O-ultra-long chain fatty acyl]-sphingoid base + a diacylglycerol
Rhea reactions: an N-(omega-hydroxy-ultra-long chain fatty acyl)-sphingoid base + a (9Z,12Z)-octadecadienoyl-containing triacyl-sn-glycerol = an N-[omega-(9Z,12Z-octadecadienoyloxy)-O-ultra-long chain fatty acyl]-sphingoid base + a diacylglycerol (RHEA:61528); an N-(omega-hydroxy-ultra-long chain fatty acyl)-sphing-4-enine + a (9Z,12Z)-octadecadienoyl-containing triacyl-sn-glycerol = an N-(omega-(9Z,12Z-octadecadienoyloxy)-ultra-long chain fatty acyl)-sphing-4-enine + a diacylglycerol (RHEA:65692)
Comments:
- The enzyme participates in the production of acylceramides in the stratum corneum, the outermost layer of the epidermis.
- Acylceramides are crucial components of the skin permeability barrier.

Swiss-Prot proteins (2 in 2 organisms):
- Homo sapiens (Human): PNPLA1 (Q8N8W4)
- Mus musculus (Mouse): Pnpla1 (Q3V1D5)
